ATP2B4: innate immunity interactions
Curated in InnateDB. Organism: Homo sapiens.

- ADRB2 physically associates with ATP2B4 (physical association). coimmunoprecipitation, epithelial cell, embryonic kidney cell line, PMID 23798571